# High frequency lysogenization protein HflD (hflD, b1132, UniProt P25746)

Organism: Escherichia coli K-12 MG1655
General function: response to heat
Specific function: Negative regulator of phage lambda lysogenization. Contributes to the degradation of the phage regulatory protein CII. Acts probably by holding CII on the membrane surface, away from the target promoters, but close to the FtsH protease.

## Gene Ontology
Function: cytoplasm; extrinsic component of cytoplasmic side of plasma membrane; response to heat